A biosynthetic gene cluster
Organism: Moorea producens JHB (NCBI taxon 1454205)
Biosynthetic class: PKS, Type I
Locus: KF550302.1, positions 1-9348
Annotation: completeness complete, quality questionable.

Genes, in cluster order
- AHH34188.1: fatty acyl ACP ligase. role: activation / processing; domain order AMP-binding - ACP
- AHH34189.1: polyketide synthase. role: activation / processing; domain order PKS_KS(Trans-AT-KS) - PKS_AT - PKS_KR - PKS_PP

Assembly line
Module 1 on AHH34189.1 (PKS modular): ketosynthase - acyltransferase - ketoreductase - Sulfotransferase - thioesterase - ACP

Operon: AHH34188.1, AHH34189.1

References: PMID 24475038

This cluster makes 1-heptadecene (MIBiG BGC0001162).

Compounds
- 1-heptadecene: C17H34, 238.2661 Da; SMILES CCCCCCCCCCCCCCCC=C; database ids pubchem:23217